Lipopolysaccharide biosynthesis in Salmonella arizonae (strain ATCC BAA-731 / CDC346-86 / RSK2980)

Class: Bacterial outer membrane biogenesis

Member: Putative 4-amino-4-deoxy-L-arabinose-phosphoundecaprenol flippase subunit ArnF, gene arnF (SARI_00596), UniProt A9MJC2
  Location: Cell inner membrane; Multi-pass membrane protein
  Function: Translocates 4-amino-4-deoxy-L-arabinose-phosphoundecaprenol (alpha-L-Ara4N-phosphoundecaprenol) from the cytoplasmic to the periplasmic side of the inner membrane.
Member: 2-dehydro-3-deoxyphosphooctonate aldolase, gene kdsA (SARI_01181), UniProt A9MPA5, EC 2.5.1.55
  D-arabinose 5-phosphate + phosphoenolpyruvate + H2O = 3-deoxy-alpha-D-manno-2-octulosonate-8-phosphate + phosphate [RHEA:14053]
  Location: Cytoplasm
  Evidence for the pathway: by sequence model
Member: 3-deoxy-manno-octulosonate cytidylyltransferase, gene kdsB (SARI_01974), UniProt A9MHW5, EC 2.7.7.38
  3-deoxy-alpha-D-manno-oct-2-ulosonate + CTP = CMP-3-deoxy-beta-D-manno-octulosonate + diphosphate [RHEA:23448]
  Location: Cytoplasm
  Function: Activates KDO (a required 8-carbon sugar) for incorporation into bacterial lipopolysaccharide in Gram-negative bacteria.
  Evidence for the pathway: by sequence model
